Organism: Homo sapiens

Ligands in cell-cell communication lists:
1. ANXA2 (Annexin A2): listed by NicheNet v2
2. FGA (Fibrinogen alpha chain): listed by NicheNet v2
3. PLG (Plasminogen): listed by NicheNet v2
4. SERPINE1 (Plasminogen activator inhibitor 1): listed by NicheNet v2

Receptor: PLAT
Protein name: Tissue-type plasminogen activator